Text mining of the figure suggests these Homo sapiens genes: SPATA2, CYLD, SHARPIN, TNF, TRAF2, TRADD, RIPK1, TAB1, TAB2, RIPK3, MLKL, FADD, CASP8, C2

Caption: After stimulation by TNFα (1), the CYLD/SPATA2/LUBAC complex (just pre-existing in the cytosol (2) is recruited into the receptor complex I through the interaction of LUBAC with the ubiquitin chains present in the complex (3). At the same time, the direct interaction of SPATA2 with CYLD results in an increase in the enzymatic activity of the latter which mediates the de-ubiquitylation (4) of some complex components such as RIPK1–thus playing a fundamental role in attenuating the signaling pathway triggered by TNFα. Therefore, activated CYLD attenuates NF-kB pro-inflammatory signaling and MAPK pro-cell-survival response (5). Alternatively, a second complex (named complex 2) can form by recruiting, among other factors, RIPK1, FADD, and caspase-8–thus resulting in the induction of apoptotic cell death (6). If caspase-8 is inhibited, assembly following TNF stimulation promotes an alternative complex 2 with MLKL leading to necroptotic cell death (7).
Paper: The role of SPATA2 in TNF signaling, cancer, and spermatogenesis. Valentina Masola, et al. Cell Death Dis. 2022 Nov;13(11):977. PMC9675801, F1
Pathway figure: SPATA2 at the level of TNF-RSC
